Ligand: L7MTU6
Organism: Mus musculus

Receptors in cell-cell communication lists:
Ifnar1 (Interferon alpha/beta receptor 1): listed by OmniPath ligrecextra; stimulation; PMID 21856167, 8181059, 1834641, 17174979, 7623815, 11698684, 7592797, 21854986, 7932753, 23331499, 9334213
Ifnar2 (Interferon alpha/beta receptor 2): listed by OmniPath ligrecextra; stimulation; PMID 10984492, 10395669, 10339405, 11278538, 21856167, 11888273, 17001036, 17174979, 21854986, 7623815, 11698684, 8969169, 20496919, 8181059, 21819146, 18027911, 23331499